UDP-N-acetyl-alpha-D-glucosamine biosynthesis in Salmonella arizonae (strain ATCC BAA-731 / CDC346-86 / RSK2980)

Class: Nucleotide-sugar biosynthesis

Sub-pathway: N-acetyl-alpha-D-glucosamine 1-phosphate from alpha-D-glucosamine 6-phosphate (route II)
Step 2 of 2: Bifunctional protein GlmU, gene glmU (SARI_03789), UniProt A9MJS2, EC 2.7.7.23, 2.3.1.157
  alpha-D-glucosamine 1-phosphate + acetyl-CoA = N-acetyl-alpha-D-glucosamine 1-phosphate + CoA + H(+) [RHEA:13725]
  N-acetyl-alpha-D-glucosamine 1-phosphate + UTP + H(+) = UDP-N-acetyl-alpha-D-glucosamine + diphosphate [RHEA:13509]
  Cofactors: Mg(2+)
  Location: Cytoplasm
  Evidence for the pathway: by sequence model

Sub-pathway: UDP-N-acetyl-alpha-D-glucosamine from N-acetyl-alpha-D-glucosamine 1-phosphate
Step 1 of 1: Bifunctional protein GlmU, gene glmU (SARI_03789), UniProt A9MJS2, EC 2.7.7.23, 2.3.1.157
  alpha-D-glucosamine 1-phosphate + acetyl-CoA = N-acetyl-alpha-D-glucosamine 1-phosphate + CoA + H(+) [RHEA:13725]
  N-acetyl-alpha-D-glucosamine 1-phosphate + UTP + H(+) = UDP-N-acetyl-alpha-D-glucosamine + diphosphate [RHEA:13509]
  Cofactors: Mg(2+)
  Location: Cytoplasm
  Evidence for the pathway: by sequence model
